gamma-L-glutamyl-(2S)-2-aminobutanoate + glycine + ATP = ophthalmate + ADP + phosphate + H(+)
Rhea reaction RHEA:72075

Left side:
- gamma-L-glutamyl-(2S)-2-aminobutanoate [γ-L-glutamyl-(2S)-2-aminobutanoate]: CHEBI:189406; formula C9H15N2O5, charge -1; SMILES CC[C@H](NC(=O)CC[C@H]([NH3+])C(=O)[O-])C(=O)[O-]
- glycine [glycine zwitterion]: CHEBI:57305; formula C2H5NO2, charge 0; SMILES [NH3+]CC(=O)[O-]
- ATP [ATP(4−)]: CHEBI:30616; formula C10H12N5O13P3, charge -4; SMILES Nc1ncnc2c1ncn2[C@@H]1O[C@H](COP(=O)([O-])OP(=O)([O-])OP(=O)([O-])[O-])[C@@H](O)[C@H]1O
Right side:
- ophthalmate: CHEBI:189750; formula C11H18N3O6, charge -1; SMILES CC[C@H](NC(=O)CC[C@H]([NH3+])C(=O)[O-])C(=O)NCC(=O)[O-]
- ADP [ADP(3−)]: CHEBI:456216; formula C10H12N5O10P2, charge -3; SMILES Nc1ncnc2c1ncn2[C@@H]1O[C@H](COP(=O)([O-])OP(=O)([O-])[O-])[C@@H](O)[C@H]1O
- phosphate [hydrogenphosphate]: CHEBI:43474; formula HO4P, charge -2; SMILES O=P([O-])([O-])O
- H(+) [hydron]: CHEBI:15378; formula H, charge 1; SMILES [H+]
Reaction SMILES (left to right): CC[C@H](NC(=O)CC[C@H]([NH3+])C(=O)[O-])C(=O)[O-].[NH3+]CC(=O)[O-].NC1=NC=NC2=C1N=CN2[C@@H]1O[C@H](COP(=O)([O-])OP(=O)([O-])OP(=O)([O-])[O-])[C@@H](O)[C@H]1O>>CC[C@H](NC(=O)CC[C@H]([NH3+])C(=O)[O-])C(=O)NCC(=O)[O-].NC1=NC=NC2=C1N=CN2[C@@H]1O[C@H](COP(=O)([O-])OP(=O)([O-])[O-])[C@@H](O)[C@H]1O.O=P([O-])([O-])O.[H+]
Status: approved, chemically balanced.
Cross-references: MetaCyc RXN-20401; KEGG R10994

Enzymes curated in Swiss-Prot (5 proteins, 5 organisms):
- Mus musculus (Mouse): Gss, Glutathione synthetase (P51855; physiological direction left-to-right; experimental; PMID:16608839)
- Bos taurus (Bovine): GSS, Glutathione synthetase (Q5EAC2; physiological direction left-to-right; by similarity)
- Homo sapiens (Human): GSS, Glutathione synthetase (P48637; physiological direction left-to-right; by similarity)
- Rattus norvegicus (Rat): Gss, Glutathione synthetase (P46413; physiological direction left-to-right; by similarity)
- Xenopus laevis (African clawed frog): gss, Glutathione synthetase (P35668; physiological direction left-to-right; by similarity)

Literature: PMID:16608839
